boldenone
Mus musculus, Comparative Toxicogenomics Database, MeSH C013915

Boldenone results in increased expression of mRNA:
- Gpx5 (PMID 1301385)
